# ITGB5
Organism: Homo sapiens
Identifier: P18084
Protein name: Integrin beta-5

Regulation collected from pathway and interaction resources:
- FN1 (Fibronectin) activates ITGB5 [ELM, Wang; PMID 1532572, 1694173, 17015452, 17158881, 18480047, 24658351, 27033701, 9117344]
- PAK4 (Serine/threonine-protein kinase PAK 4) activates ITGB5 [HINT, HPRD, Lit-BM-17, PhosphoPoint, PhosphoSite, REACH, RLIMS-P, SIGNOR, SPIKE, Sparser, iPTMnet; PMID 12356872, 20507994, 28007610, 16189514]
- PTK2 (Focal adhesion kinase 1) activates ITGB5 [Adhesome, HINT; PMID 10592173, 11927607, 15673687, 12844492]
- SPP1 (Osteopontin) activates ITGB5 [CellTalkDB, ELM, Reactome, Wang, connectomeDB2020; PMID 32196115, 27033701, 7537271, 7592829]
- TLN1 (Talin-1) activates ITGB5 [Adhesome, CellTalkDB, HPRD, InnateDB, Reactome, SIGNOR, Wang; PMID 12606711, 22025551, 32196115, 19118207]
- CCN1 (CCN family member 1) acts on ITGB5 [CellTalkDB, Cellinker, Fantom5, HPRD, Ramilowski2015, SPIKE, STRING, connectomeDB2020, iTALK; PMID 11287419, 16189514]
- DOK1 (Docking protein 1) inhibits ITGB5 [HPRD, SIGNOR; PMID 12606711, 19118207]
- ITGB3BP (Centromere protein R) acts on ITGB5 [Adhesome, CellTalkDB, Cellinker, Fantom5, HPRD, Ramilowski2015, SPIKE, Wang, iTALK; PMID 10579726, 16189514]
- LTBP1 (Latent-transforming growth factor beta-binding protein 1) acts on ITGB5 [CellTalkDB, Cellinker, Fantom5, HPRD, Ramilowski2015, SPIKE, connectomeDB2020, iTALK; PMID 12358597, 16713569]
- SRC (Proto-oncogene tyrosine-protein kinase Src) activates ITGB5 [Adhesome, NetPath, Wang; PMID 10592173, 19910644]
- ADAM9 (Disintegrin and metalloproteinase domain-containing protein 9) activates ITGB5 [CellTalkDB, Fantom5, HPMR, Ramilowski2015, Wang, connectomeDB2020, iTALK; PMID 11162558]
- COL18A1 (Collagen alpha-1(XVIII) chain) acts on ITGB5 [CellTalkDB, Reactome; PMID 32196115]
- COL4A2 (Collagen alpha-2(IV) chain) activates ITGB5 [CellTalkDB, Reactome, Wang; PMID 32196115]
- COL4A3 (Collagen alpha-3(IV) chain) acts on ITGB5 [Cellinker; PMID 14610079]
- CSK (Tyrosine-protein kinase CSK) activates ITGB5 [Adhesome; PMID 10592173]
- EDIL3 (EGF-like repeat and discoidin I-like domain-containing protein 3) acts on ITGB5 [CellTalkDB, Fantom5, STRING, iTALK; PMID 32196115]
- FNDC5 (Fibronectin type III domain-containing protein 5) acts on ITGB5 [connectomeDB2020; PMID 30550785]
- ITGB1BP1 (Integrin beta-1-binding protein 1) inhibits ITGB5 [SIGNOR; PMID 19118207]
- LTBP3 (Latent-transforming growth factor beta-binding protein 3) acts on ITGB5 [CellTalkDB, Cellinker, Fantom5, HPRD, Ramilowski2015, connectomeDB2020, iTALK; PMID 12358597]
- MFGE8 (Lactadherin) acts on ITGB5 [Cellinker; PMID 24441829]
- PLAU (Urokinase-type plasminogen activator) acts on ITGB5 [CellTalkDB, Fantom5, STRING, iTALK; PMID 32196115]
- PRKCA (Protein kinase C alpha type) activates ITGB5 [Adhesome, Wang; PMID 10592173]
- SERPINE1 (Plasminogen activator inhibitor 1) acts on ITGB5 [CellTalkDB, Fantom5, STRING, iTALK; PMID 32196115]
- SORBS1 (Sorbin and SH3 domain-containing protein 1) acts on ITGB5 [CellTalkDB, Fantom5, STRING, Wang, iTALK; PMID 32196115]
- TGFB1 (Transforming growth factor beta-1 proprotein) acts on ITGB5 [CellTalkDB, Reactome; PMID 32196115]
- TGFB3 (Transforming growth factor beta-3 proprotein) acts on ITGB5 [CellTalkDB, Reactome; PMID 32196115]
- VCL (Vinculin) acts on ITGB5 [CellTalkDB, Reactome, Wang; PMID 32196115]
- VTN (Vitronectin) activates ITGB5 [CellTalkDB, Fantom5, Reactome, STRING, Wang, iTALK; PMID 32196115]
- Signalling regulators without a cited paper, each activates ITGB5: AKT1, CHAD, COL11A1, COL11A2, COL1A1, COL1A2, COL2A1, COL3A1, COL4A1, COL4A4, COL4A6, COL5A1, COL5A2, COL5A3, COL6A1, COL6A2, COL6A3, COL6A6, COMP, FYN, IBSP, LAMA1, LAMA2, LAMA3, LAMA4, LAMA5, LAMB1, LAMB2, LAMB3, LAMB4, LAMC1, LAMC2, LAMC3, MYH11, PDPK1, PRKACA, PRKCD, PRKCE, PRKCQ, PRKD1, RELN, SMAD3, SMAD4, SP1, SP3, THBS1, THBS2, THBS3, THBS4, TNC, TNN, TNR, TNXB, VWF [Wang]
- Signalling regulators without a cited paper, each inhibits ITGB5: CAPN1, CAPN2 [Wang]
- AR (Androgen receptor) regulates transcription of ITGB5 [HTRIdb; PMID 20610535]
- Transcription factors without a cited paper, each induces transcription of ITGB5: SMAD4 [TFactS]
- Phosphorylation at Ser759 by PAK4 [PhosphoSite, REACH, RLIMS-P, SIGNOR, Sparser; PMID 20507994, 28007610]
- Phosphorylation at Ser762 by PAK4 [PhosphoSite, REACH, SIGNOR, Sparser; PMID 20507994, 28007610]
- Binding partners, no direction known: ANXA5 [HPRD, SPIKE; PMID 12769841, 16189514]; CAV1 [Adhesome, Wang; PMID 10592173]; EPS8 [DOMINO, HPRD, SPIKE; PMID 12606711]; FHL2 [Adhesome, HPRD, Wang; PMID 16355270]; FLNA [Adhesome, HPRD, Wang; PMID 16355270]; ITGA3 [Adhesome, Wang; PMID 16878156]; ITGA5 [Adhesome, HPRD, SPIKE, Wang; PMID 11462216, 7592829, 16189514]; ITGAV [Adhesome, HPRD, Wang; PMID 1694173, 7689573]; ITGB5 [HPRD, NetPath; PMID 12606711, 19910644]; MYO10 [HINT, HPRD; PMID 15156152, 21642953]; P2RY2 [HPRD, SPIKE; PMID 11331301, 16189514]; PALLD [Adhesome, HPRD; PMID 16355270]; RACK1 [Adhesome, HPRD, InnateDB, SPIKE, Wang; PMID 10965141, 9442085, 16189514]; TNS2 [DOMINO, HPRD, SPIKE; PMID 12606711]

Intercellular roles and location: adhesion, cell adhesion, cell surface, extracellular, intracellular, ligand, matrix adhesion, plasma membrane, plasma membrane transmembrane, receptor, transmembrane
NetPath pathways: Leptin